Organism: Mus musculus
Source: CORUM
Purification: molecular sieving
Reference: PMID 15558058

Subunits (1):
- Adipoq (adiponectin, C1Q and collagen domain containing): Adiponectin

Complex: Adiponectin homotrimer complex
Functions: signaling
